Regulon: csoR regulon
Species: Mycobacterium tuberculosis H37Rv
Database: CoryneRegNet 7
Regulator gene: Rv0967, copper-sensing transcriptional repressor CsoR

Activated targets (1):
- csoR (Rv0967), copper-sensing transcriptional repressor CsoR: site CCCCCAGTGGG, experimental (Minch et al. 2015), PMID 25581030

Repressed targets (7):
- Rv0225, hypothetical protein: experimental (Minch et al. 2015), PMID 25581030
- gltA2 (Rv0896), citrate synthase 1: site GTTATCGACGTGTT, experimental (Minch et al. 2015), PMID 25581030
- Rv1191, hypothetical protein: site TATTGTGGTGCTCGG, experimental (Minch et al. 2015), PMID 25581030
- pknF (Rv1746), serine/threonine-protein kinase PknF: site ATGCCGCG, experimental (Minch et al. 2015), PMID 25581030
- Rv2507, hypothetical protein: experimental (Minch et al. 2015), PMID 25581030
Operon starting at Rv3145
  - nuoE (Rv3149), NADH-quinone oxidoreductase subunit E: experimental (Minch et al. 2015), PMID 25581030
  - nuoF (Rv3150), NADH-quinone oxidoreductase subunit F: experimental (Minch et al. 2015), PMID 25581030
